Pathway: XMP biosynthesis via salvage pathway
Organism: Exiguobacterium sp. (strain ATCC BAA-1283 / AT1b)

Class: Purine metabolism

Sub-pathway: XMP from xanthine
Step 1 of 1: Xanthine phosphoribosyltransferase, gene xpt (EAT1b_1976), UniProt C4L0T7, EC 2.4.2.22
  XMP + diphosphate = xanthine + 5-phospho-alpha-D-ribose 1-diphosphate [RHEA:10800]
  Location: Cytoplasm
  Function: Converts the preformed base xanthine, a product of nucleic acid breakdown, to xanthosine 5'-monophosphate (XMP), so it can be reused for RNA or DNA synthesis.
  Evidence for the pathway: by sequence model
